 (BioModels MODEL2408040003): *Biotin Metabolism
Organism: an unnamed organism
1 reaction and 1 gene.

reaction | equation | compartment | EC | gene rule | PMID
BTNL1: Biotin:CoA ligase (AMP-forming) | ATP + H + Biotin -> Diphosphate + Biotinyl 5 AMP | cytosol | - | LdBPK_311070 | -